Pathway figure: Bioinformatics and Screening of a Circular RNA-microRNA-mRNA Regulatory Network Induced by Coxsackievirus Group B5 in Human Rhabdomyosarcoma Cells
Paper: Bioinformatics and Screening of a Circular RNA-microRNA-mRNA Regulatory Network Induced by Coxsackievirus Group B5 in Human Rhabdomyosarcoma Cells. Jing Li, et al. Int J Mol Sci. 2022 May;23(9):4628. PMC9101002, F4

Caption: Construction of circular RNAs (circRNA)-microRNAs (miRNAs)-mRNA interaction networks. (A) Network showing the IFN signaling pathway; (B) network showing the NF-κB signaling pathway. Rhombi represent circRNA, ellipses represent miRNA, and rectangles represent mRNA, respectively.
